# CoA:apo-[acyl-carrier-protein] pantetheinephosphotransferase
KEGG reaction R01625

Equation:
CoA + Apo-[acyl-carrier protein] <=> Adenosine 3',5'-bisphosphate + Acyl-carrier protein

Compounds:
- CoA (C00010, C21H36N7O16P3S)
- Adenosine 3',5'-bisphosphate (C00054, C10H15N5O10P2)
- Acyl-carrier protein (C00229, HSR)
- Apo-[acyl-carrier protein] (C03688)

Substrate-product pairs:
- CoA / Adenosine 3',5'-bisphosphate (RC00002)

Pathways:
- Mycolic acid biosynthesis (map00074)
- Pantothenate and CoA biosynthesis (map00770)
- Metabolic pathways (map01100)
- Biosynthesis of secondary metabolites (map01110)

Enzymes:
- holo-[acyl-carrier-protein] synthase (EC 2.7.8.7)
- (EC 2.7.8.-)

Orthologs:
- holo-[acyl-carrier protein] synthase (acpS, K00997): budding yeast PPT2; E. coli acpS
- enterobactin synthetase component D / holo-[acyl-carrier protein] synthase (entD, pptT, K02362): E. coli entD
- 4'-phosphopantetheinyl transferase (LYS5, acpT, K06133): human AASDHPPT; budding yeast LYS5; Arabidopsis AT2G02765, AT3G11470; E. coli acpT

Cross-references:
- RHEA: 12071
